Candidate Homo sapiens genes, from OCR of the figure and alias matching: ZAP70, SYK, LAT, GRB2, HLA-G
Candidate Mus musculus genes, from OCR of the figure and alias matching: Zap70, Syk, Lat, Grb2

Caption: The ligands for KIR receptors are mainly HLA I antigens. HLA molecules were grouped into four major categories based on the amino acid sequence determining the KIR-binding epitope. All expressed HLA-C alleles are placed in C1 or C2 group and most HLA-B alleles can be classified as either Bw4 or Bw6. The number of protein sequence variants characterized to date for each KIR receptor is provided. The figure shows signaling pathways from the activated receptors via tyrosine kinase binding protein-DAP12 and inhibitory receptors to. Phosphorylation DAP12 events result in recruitment of SYK family kinases such as Syk (spleen tyrosine kinase) and ZAP70 (zeta-chain associated protein kinase 70 kDa). In this pathway take part via alia LAT (Linker for activating of T cells), Shc (Src homology 2 domain containing), GRB2 (Growth factor receptor-bound protein 2), 3BP2(c-Abl Src homology 3 domain-binding protein-2). Syk interacts with SLP76 (SLP-76 tyrosine phosphoprotein) and activates Vav proteins (guanine nucleotide exchange factors). ZAP70 and SYK pathways lead to ERK (extracellular signal-regulated kinases) and MAPK (mitogen-activated protein kinases) activation results in NK cells cytotoxity. Once the ligand is recognized by an inhibitory receptor, the pathway is blocked through dephosphorylation by tyrosine phosphatase protein (SHP-1) and 11 (SHP-2).
Paper: KIR Receptors as Key Regulators of NK Cells Activity in Health and Disease. Joanna Dębska-Zielkowska, et al. Cells. 2021 Jul;10(7):1777. PMC8303609, F4
Pathway figure: KIR Receptors as Key Regulators of NK Cells Activity in Health and Disease
